Organism: Clavibacter michiganensis subsp. michiganensis (strain NCPPB 382)

Member: Bifunctional protein FolD, gene folD (CMM_2521), UniProt A5CU17, EC 1.5.1.5, 3.5.4.9
  (6R)-5,10-methylene-5,6,7,8-tetrahydrofolate + NADP(+) = (6R)-5,10-methenyltetrahydrofolate + NADPH [RHEA:22812]
  (6R)-5,10-methenyltetrahydrofolate + H2O = (6R)-10-formyltetrahydrofolate + H(+) [RHEA:23700]
  Evidence for the pathway: by sequence model
Member: Serine hydroxymethyltransferase, gene glyA (CMM_2522), UniProt A5CU18, EC 2.1.2.1
  (6R)-5,10-methylene-5,6,7,8-tetrahydrofolate + glycine + H2O = (6S)-5,6,7,8-tetrahydrofolate + L-serine [RHEA:15481]
  Cofactors: pyridoxal 5'-phosphate
  Location: Cytoplasm
  Evidence for the pathway: by sequence model

Pathway: tetrahydrofolate interconversion (one-carbon metabolism) in Clavibacter michiganensis subsp. michiganensis (strain NCPPB 382).
